ARHGEF38 (Rho guanine nucleotide exchange factor (GEF) 38)
Signalling relations curated in SPIKE. Organism: Homo sapiens.

Member of: ARHGEFs (family)